# protein-L-isoaspartate(D-aspartate) O-methyltransferase
EC 2.1.1.77
Class: Transferases > Transferring one-carbon groups > Methyltransferases
Systematic name: S-adenosyl-L-methionine:protein-L-isoaspartate O-methyltransferase
Also called: protein-L-isoaspartate O-methyltransferase; protein-beta-aspartate O-methyltransferase; D-aspartyl/L-isoaspartyl methyltransferase; L-isoaspartyl/D-aspartyl protein carboxyl methyltransferase; protein (D-aspartate) methyltransferase; protein D-aspartate methyltransferase; protein L-isoaspartate methyltransferase; protein L-isoaspartyl methyltransferase; protein O-methyltransferase (L-isoaspartate); L-aspartyl/L-isoaspartyl protein methyltransferase

[Reaction]
S-adenosyl-L-methionine + protein L-isoaspartate = S-adenosyl-L-homocysteine + protein L-isoaspartate alpha-methyl ester

[Reactions in KEGG]
S-Adenosyl-L-methionine + Protein L-isoaspartate <=> S-Adenosyl-L-homocysteine + Protein L-isoaspartate methyl ester (R04190)

[Substrates]
S-adenosyl-L-methionine; protein L-isoaspartate

[Products]
S-adenosyl-L-homocysteine; protein L-isoaspartate alpha-methyl ester

[Comment]
D-Aspartate (but not L-aspartate) residues in proteins can also act as acceptors. Previously also listed as EC 2.1.1.24.

[Orthologs]
protein-L-isoaspartate(D-aspartate) O-methyltransferase (pcm, K00573): human PCMT1; Arabidopsis PIMT1, PIMT2; E. coli pcm

[History]
EC 2.1.1.77 created 1984, modified 1989 (EC 2.1.1.24 created 1972, modified 1983, modified 1989, part incorporated 1992)

[References]
Aswad DW and Johnson BA. The unusual substrate-specificity of eukaryotic protein carboxyl methyltransferases. Trends Biochem Sci 12:155-158 (1987)
Clarke S. Protein carboxyl methyltransferases: two distinct classes of enzymes. Annu Rev Biochem 54:479-506 (1985) PMID:3896126
Kim S and Paik WK. Purification and properties of protein methylaase II. J Biol Chem 245:1806-13 (1970) PMID:5438363
Ota IM et al. Methylation at specific altered aspartyl and asparaginyl residues in glucagon by the erythrocyte protein carboxyl methyltransferase. J Biol Chem 262:8522-31 (1987) PMID:3597386
